# MFS transporter, SP family, solute carrier family 2 (facilitated glucose transporter), member 12
KEGG ortholog K08149
Symbol: SLC2A12, GLUT12

## Functional classification
- KEGG Orthology (KO) > Brite Hierarchies > Protein families: signaling and cellular processes > Transporters
- Transporters > Solute carrier family (SLC) > SLC2: Facilitative GLUT transporter
- Transporters > Major facilitator superfamily (MFS) > Sugar transporters > Sugar porter (SP) family

## Genes in model organisms
- Homo sapiens (human): SLC2A12
- Mus musculus (house mouse): Slc2a12
- Rattus norvegicus (rat): Slc2a12
- Danio rerio (zebrafish): slc2a12

## Cross-references
- GO: 0005351
- TC: 2.A.1.1

## References
- Zhao FQ and Keating AF. Functional properties and genomics of glucose transporters. Curr Genomics 8:113-28 (2007) doi:10.2174/138920207780368187
- Wood IS and Trayhurn P. Glucose transporters (GLUT and SGLT): expanded families of sugar transport proteins. Br J Nutr 89:3-9 (2003) doi:10.1079/BJN2002763
